Proposed Hedgehog and BMP signaling pathways in Drosophila nociceptors
The nociceptor primary cilium. Geoffrey K. Ganter, et al. Brain. 2026 Jan 05;NA(NA). PMC13055442, F2

Hedgehog (Hh / Sonic Hedgehog: Shh) and downstream Bone Morphogenetic Protein (BMP) signaling components operate in the Drosophila Type II Class IV dendritic arborization neuron, a thermal and mechanical nociceptor. Hh binding to Patched (Ptc / Patched 1: Ptc1) disinhibits Smoothened (Smo / Vertebrate Smoothened: Smo). In ciliated sensory neurons, Smo enters the cilium. Subsequent activation of Cubitus Interruptus (Ci / Glioma Associated Oncogene 1: Gli1) leads to Hh target gene transcription, including Decapentaplegic (Dpp / BMP 2/4). Dpp and Glass Bottom Boat (Gbb / BMP 5-8), possibly as a heterodimer, bind receptors Punt (Put / Transforming Growth Factor Beta Receptor 1: TGFBR1), Thick Veins (Tkv / BMP Receptor 1A/B: BMPR1A/B), Wishful Thinking (Wit / BMP2 Receptor: BMPR2) and Saxophone (Sax / Activin A Receptor 1: ACVR1), leading to activation of Mothers Against Decapentaplegic (Mad / Small MAD 1: Smad1) which, with Medea (Med /Small MAD 4: Smad4), activates BMP target genes. Dally (Dly / GPC1-6: Glypican 1-6) and Dally-like Protein (Dlp / GPC3/5: Glypican 3/5) affect the availability of various ligands including Hh, Dpp and Gbb. No Mechanoreceptor Potential B (NompB / Intraflagellar Transport Protein 88: IFT88) is required for ciliary assembly and function. Abbreviations/Vertebrate Homologs: Hedgehog (Hh / Sonic Hedgehog: Shh), Bone Morphogenetic Protein (BMP), Patched (Ptc / Patched 1: Ptc1), Smoothened (Smo / Vertebrate Smoothened: Smo), Cubitus interruptus (Ci / Glioma Associated Oncogene 1: Gli1), Decapentaplegic (Dpp / BMP 2/4), Glass Bottom Boat (Gbb / BMP 5-8), Punt (Put / Transforming Growth Factor Beta Receptor 1: TGFBR1), Thick Veins (Tkv / BMP Receptor 1A/B: BMPR1A/B), Wishful Thinking (Wit / BMP2 Receptor: BMPR2), Saxophone (Sax / Activin A Receptor 1: ACVR1), Mothers Against Decapentaplegic (Mad / Small MAD 1: Smad1), Medea (Med /Small MAD 4: Smad4), Dally (Dly / GPC1-6: Glypican 1-6), Dally-like Protein (Dlp / GPC3/5: Glypican 3/5), No Mechanoreceptor Potential B (NompB / Intraflagellar Transport Protein 88: IFT88). Created in BioRender. GANTER, G. (2025) https://BioRender.com/l7jtxj0

Possible Drosophila melanogaster genes, matched automatically to the figure's text: ptc, hh, Dly, gbb, nompB, smo, put, wit, Mad, ci, sax, Med, brk, dpp
